Organism: Homo sapiens

Regulation collected from pathway and interaction resources:
1. RIMS1 (Regulating synaptic membrane exocytosis protein 1) activates [this gene product] [CA1, Cui2007, HINT, HPRD, KEGG, SIGNOR, Wang; PMID 11431472, 9252191, 11343654, 37207277, 12578829, 31679900]
2. RPH3A (Rabphilin-3A) activates [this gene product] [BioGRID, CA1, Cui2007, HINT, HPRD, Lit-BM-17, Wang; PMID 10025402, 8636125, 8262955, 8266731, 12937130]
3. RABGGTB (Geranylgeranyl transferase type-2 subunit beta) activates [this gene product] [HINT, HPRD, SIGNOR; PMID 12535645, 7991565, 8706741, 18532927]
4. GDI1 (Rab GDP dissociation inhibitor alpha) inhibits [this gene product] [CA1, Cui2007, HINT, Wang; PMID 9252412, 33961781, 35271311]
5. RIMS2 (Regulating synaptic membrane exocytosis protein 2) activates [this gene product] [HPRD, SIGNOR; PMID 12578829, 31679900]
6. CALM1 (Calmodulin-1) inhibits [this gene product] [CA1, Cui2007, Wang; PMID 9252412]
7. CALM2 (Calmodulin-2) inhibits [this gene product] [CA1, Cui2007, Wang; PMID 9252412]
8. CALM3 (Calmodulin-3) inhibits [this gene product] [CA1, Cui2007, Wang; PMID 9252412]
9. CASK (Peripheral plasma membrane protein CASK) acts on [this gene product] [HPRD, PhosphoPoint; PMID 11377421]
10. GZMB (Granzyme B) activates [this gene product] [CA1, Cui2007, Wang; PMID 11516400]
11. MADD (MAP kinase-activating death domain protein) activates [this gene product] [SIGNOR; PMID 11809763]
12. RAB3GAP1 (Rab3 GTPase-activating protein catalytic subunit) inhibits [this gene product] [SIGNOR; PMID 11809763]
13. RABGGTA (Geranylgeranyl transferase type-2 subunit alpha) activates [this gene product] [SIGNOR; PMID 18532927]
14. RIMS3 (Regulating synaptic membrane exocytosis protein 3) activates [this gene product] [SIGNOR; PMID 31679900]
15. SYN1 (Synapsin-1) activates [this gene product] [SIGNOR; PMID 15265865]
16. Signalling regulators without a cited paper, each activates [this gene product]: SLC17A7, SLC18A3, UNC13B [Wang]
17. NR1I2 (Nuclear receptor subfamily 1 group I member 2) induces transcription of [this gene product] [TRRUST, DoRothEA confidence D; PMID 21072196]
18. hsa-miR-142-3p targets the mRNA of [this gene product] [miRTarBase; PMID 31834525]
19. Binding partners, no direction known: CHM [BioGRID, HINT, HPRD; PMID 12535645, 33961781, 8294464]; CHML [HINT, HPRD; PMID 12535645, 33961781, 8294464]; RAB3IL1 [HPRD, HuRI, SPIKE; PMID 11516400, 16189514]; RAB3IP [HPRD, HuRI, SPIKE; PMID 7532276, 16189514]; RABAC1 [HPRD, SPIKE; PMID 9341137, 16189514]; RABIF [BioGRID, HINT, HPRD, HuRI, IntAct; PMID 9013620, 33961781, 25416956, 32296183]; SYTL4 [HINT, HPRD, Lit-BM-17, SPIKE; PMID 11865063, 33961781, 11773082, 12176990, 12590134, 26186194, 16189514]

Intercellular roles and location: intracellular, plasma membrane
SIGNOR pathways: Neurotransmitters release
NetPath pathways: Brain-derived neurotrophic factor (BDNF)

Target: RAB3A
Identifier: P20336
Protein name: Ras-related protein Rab-3A